MNXR180027: R06944_c

Reaction: hexanedioyl-CoA + diphosphate + ADP + AMP = hexanedioate + ATP + CoA
Not balanced or not checked.
EC numbers: 6.2.1.-

The same reaction in each source database:
- ModelSEED rxn31721 (R06944_c): ATP + CoA + Adipate = ADP + PPi + AMP + Adipyl-CoA
